Pathway figure: A model for Okazaki fragment maturation in B
Paper: RNase HIII Is Important for Okazaki Fragment Processing in Bacillus subtilis. Justin R. Randall, et al. J Bacteriol. 2019 Apr 1;201(7):e00686-18. PMC6416905, F5

Caption: A model for Okazaki fragment maturation in B. subtilis. (A) In wild-type cells, DNA Pol I and RNase HIII serve as the primary pathway. YpcP may help facilitate primer removal, and RNase HII may provide a less-efficient backup for RNase HIII activity. (B) In the absence of YpcP, the pathway remains the same. However, when DNA Pol I is absent, YpcP can excise the RNA primer possibly with help from the RNase H enzymes. After removal, the remaining gap would need to be filled by another DNA polymerase, likely DnaE, because it has an established role in lagging strand synthesis (). The squiggly line denotes the position of RNA.
